snord26 (ZFIN:ZDB-SNORNAG-120314-8)
GO-CAM causal activity model. Organism: Danio rerio.

Annotated activities:
- ZDB-SNORNAG-120314-8 acts causally upstream of or within snoRNA guided rRNA 2'-O-methylation [mutant phenotype: PMID 21908402]
- ZDB-SNORNAG-120314-8 acts causally upstream of or within embryonic morphogenesis [mutant phenotype: PMID 21908402]